apolipoprotein C-III
KEGG ortholog K08759
Symbol: APOC3

## Pathways
  PPAR signaling pathway (map03320)
  Cholesterol metabolism (map04979)

## Diseases
  Hyperalphalipoproteinemia (H01199)

## Genes in model organisms
  Homo sapiens (human): APOC3
  Mus musculus (house mouse): Apoc3
  Rattus norvegicus (rat): Apoc3

## Cross-references
  GO: 0055102

## References
  Sharpe CR et al. Human apolipoproteins AI, AII, CII and CIII. cDNA sequences and mRNA abundance. Nucleic Acids Res 12:3917-32 (1984) PMID:6328445
